Relations of Homo sapiens PPP1CA in Comparative Toxicogenomics Database, through Pathway Commons
This database curates links between chemicals and genes. Its gene-to-gene pairs are inferred by rule, often only because both genes are linked to the same chemical, so the cited papers may not show a direct effect.

PPP1CA has its expression controlled by INS [PMID 28628672].
PPP1CA is affected by (-)-epigallocatechin 3-gallate [PMID 18348186]; 1-chloro-2,4-dinitrobenzene; 14-Deoxy-11,12-didehydroandrographolide [PMID 22101062]; 2,4,6-tribromophenol [PMID 31675489]; 2,4-dibromophenyl 2,4,6-tribromophenyl ether [PMID 31675489]; 3,3',5,5'-tetrabromobisphenol A [PMID 31675489]; 3-isobutyl-1-methyl-7H-xanthine [PMID 28628672]; 4-hydroxynon-2-enal [PMID 12419474]; Arsenic Trioxide [PMID 25419056]; FR900359 [PMID 37730182]; Selenium [PMID 19244175]; Vitamin E [PMID 19244175]; amiloride [PMID 16059913]; aminoglutethimide [PMID 26102013]; benzo[a]pyrene [PMID 20106945]; bisphenol A [PMID 31675489, 33376534]; bisphenol F [PMID 28628672]; caffeine [PMID 35688186]; cannabidiol [PMID 30096889]; cobalt dichloride [PMID 19320972, 19376846]; cocaine [PMID 12629581]; decabromodiphenyl ether [PMID 31675489]; dexamethasone [PMID 28628672]; diuron [PMID 35967413]; doxorubicin [PMID 29803840].
PPP1CA is affected by hydrogen peroxide [PMID 21179406]; ibuprofen [PMID 18348186]; indometacin [PMID 28628672]; ivermectin [PMID 32959892]; lead(0) [PMID 28903495]; okadaic acid [PMID 16059913]; pyrrolidine dithiocarbamate [PMID 15477007]; ribonucleotide; sarin [PMID 19522546]; sodium arsenite [PMID 15725613, 24942733]; sodium dichromate [PMID 12760830]; temozolomide [PMID 31758290]; tert-butyl hydroperoxide [PMID 12419474]; valproic acid [PMID 29154799].
PPP1CA is in a complex with LRRK2.